PIAS1 (protein inhibitor of activated STAT, 1)
Signalling relations curated in SPIKE. Organism: Homo sapiens.

Member of: SUMO ligases (family); PIAS (family); SUMO E3 ligases (family)
Downstream: PIAS1 inhibits (-) CALCOCO1 by sumoylation [Yang 2008, PMID 18218142]
Downstream: PIAS1 activates (+) SMAD4 by sumoylation [Ohshima 2003, PMID 14514699]
Downstream: PIAS1 activates (+) SOX9 by sumoylation [Hattori 2006, PMID 16554309]
Downstream: PIAS1 activates (+) BRCA1 by sumoylation [Morris 2009, PMID 20016594]
Downstream: PIAS1 activates (+) BRCA1-BARD1 by sumoylation, acting on BRCA1 [Morris 2009, PMID 20016594]
Downstream: PIAS1 inhibits (-) STAT1 by physical interaction [Levy 2002, PMID 11709556]
Downstream: PIAS1 activates (+) GLI2 by sumoylation [Cox 2010, PMID 20711444]
Downstream: PIAS1 inhibits (-) GLI3 by sumoylation [Cox 2010, PMID 20711444]
Downstream: PIAS1 activates (+) GLI1 by sumoylation [Cox 2010, PMID 20711444]
Interacts with: SNIP1 (Y2H) [PMID 15231748]; TP53 (IP) [PMID 16713569]; SOX9 [PMID 16554309]; SREBF2 (Y2H) [PMID 20936779]; SKIL (Y2H) [PMID 15231748]; MBD1 (IP) [PMID 17066076]; PTPN1 (IP) [PMID 17159996]; SMAD4 (Y2H) [PMID 15231748]; SMAD7 (Y2H) [PMID 15231748]; SMAD1 (Y2H) [PMID 15231748]; HIC1 [PMID 17283066]; PRKRA (Y2H) [PMID 18624398]; AR [PMID 10628744]; PRPF40A (IP) [PMID 15231748, 16713569]; UBE2I (IP) [PMID 16713569]; GLUL (Y2H) [PMID 20936779]; CREB1 (Y2H) [PMID 20936779]; FOXL2 [PMID 20209145]; ENOPH1 [PMID 15582666]